Reaction: FADH2 + 5-chlorohydroxyquinone + 3 H(+) = FAD + 5-Chloro-1,2,4-trihydroxybenzene
Mass and charge balanced.

The same reaction in each source database:
- ModelSEED: H+ + FADH2 + 5-chlorohydroxyquinone = FAD + 5-Chloro-1,2,4-trihydroxybenzene

Names: RXN-12313.c

Source identifiers: ModelSEED rxn22771
MetaNetX MNXR196666
